KDM5A: innate immunity interactions
Curated in InnateDB. Organism: Homo sapiens.

- VDR physically associates with KDM5A (physical association). pull down, PMID 11358960